MNXR131641: diacylglycerol kinase (ATP)

Reaction: 1,2-dioctanoyl-sn-glycerol (MNXM13828) + ATP (MNXM3) = H(+) (MNXM1) + ADP (MNXM40333) + 1,2-dioctanoyl-sn-glycero-3-phosphate (MNXM67267)
Mass and charge balanced.
EC numbers: 2.7.1.107 (diacylglycerol kinase (ATP))

The same reaction in each source database:
- SABIO-RK 12971: ATP + sn-1,2-Dioctanoylglycerol = ADP + Dioctanoyl phosphatidic acid
